pirinixic acid (part 2 of 8)
Homo sapiens, Comparative Toxicogenomics Database, MeSH C006253

- [pirinixic acid binds to and results in increased activity of PPARA protein] which results in increased expression of CAPN7 mRNA (PMID 19710929)
- [pirinixic acid binds to and results in increased activity of PPARA protein] which results in decreased expression of CAPRIN2 mRNA (PMID 19710929)
- [pirinixic acid binds to and results in increased activity of PPARA protein] which results in decreased expression of CASP6 mRNA (PMID 19710929)
- [pirinixic acid binds to and results in increased activity of PPARA protein] which results in decreased expression of CASTOR1 mRNA (PMID 19710929)
- [pirinixic acid binds to and results in increased activity of PPARA protein] which results in increased expression of CAT mRNA (PMID 19710929)
- [pirinixic acid binds to and results in increased activity of PPARA protein] which results in decreased expression of CATSPERT mRNA (PMID 19710929)
- [pirinixic acid binds to and results in increased activity of PPARA protein] which results in decreased expression of CAV1 mRNA (PMID 19710929)
- [pirinixic acid binds to and results in increased activity of PPARA protein] which results in decreased expression of CAV2 mRNA (PMID 19710929)
- [pirinixic acid binds to and results in increased activity of PPARA protein] which results in decreased expression of CAVIN3 mRNA (PMID 19710929)
- [pirinixic acid binds to and results in increased activity of PPARA protein] which results in decreased expression of CBFA2T3 mRNA (PMID 19710929)
- [pirinixic acid binds to and results in increased activity of PPARA protein] which results in decreased expression of CBLB mRNA (PMID 19710929)
- [pirinixic acid binds to and results in increased activity of PPARA protein] which results in decreased expression of CCDC127 mRNA (PMID 19710929)
- [pirinixic acid binds to and results in increased activity of PPARA protein] which results in decreased expression of CCDC150 mRNA (PMID 19710929)
- [pirinixic acid binds to and results in increased activity of PPARA protein] which results in increased expression of CCDC160 mRNA (PMID 19710929)
- [pirinixic acid binds to and results in increased activity of PPARA protein] which results in decreased expression of CCDC22 mRNA (PMID 19710929)
- [pirinixic acid binds to and results in increased activity of PPARA protein] which results in decreased expression of CCDC38 mRNA (PMID 19710929)
- [pirinixic acid binds to and results in increased activity of PPARA protein] which results in increased expression of CCDC51 mRNA (PMID 19710929)
- [pirinixic acid binds to and results in increased activity of PPARA protein] which results in decreased expression of CCDC61 mRNA (PMID 19710929)
- [pirinixic acid binds to and results in increased activity of PPARA protein] which results in increased expression of CCDC63 mRNA (PMID 19710929)
- [pirinixic acid binds to and results in increased activity of PPARA protein] which results in decreased expression of CCDC88A mRNA (PMID 19710929)
- [pirinixic acid binds to and results in increased activity of PPARA protein] which results in decreased expression of CCDC92 mRNA (PMID 19710929)
- pirinixic acid inhibits the reaction [TNF protein results in increased expression of CCL2 mRNA] (PMID 19693652)
- [pirinixic acid binds to and results in increased activity of PPARA protein] which results in increased expression of CCL20 mRNA (PMID 19710929)
- [pirinixic acid binds to and results in increased activity of PPARA protein] which results in decreased expression of CCN1 mRNA (PMID 19710929)
- [pirinixic acid binds to and results in increased activity of PPARA protein] which results in decreased expression of CCN2 mRNA (PMID 19710929)
- pirinixic acid inhibits the reaction [TGFB1 protein results in increased expression of CCN2 protein] (PMID 19429239)
- [pirinixic acid binds to and results in increased activity of PPARA protein] which results in increased expression of CCNB1 mRNA (PMID 19710929)
- [pirinixic acid binds to and results in increased activity of PPARA protein] which results in increased expression of CCND1 mRNA (PMID 19710929)
- [pirinixic acid binds to and results in increased activity of PPARA protein] which results in decreased expression of CCNO mRNA (PMID 19710929)
- [pirinixic acid binds to and results in increased activity of PPARA protein] which results in decreased expression of CCNQ mRNA (PMID 19710929)
- [pirinixic acid binds to and results in increased activity of PPARA protein] which results in decreased expression of CCNT1 mRNA (PMID 19710929)
- [pirinixic acid binds to and results in increased activity of PPARA protein] which results in decreased expression of CCS mRNA (PMID 19710929)
- [pirinixic acid binds to and results in increased activity of PPARA protein] which results in decreased expression of CD163 mRNA (PMID 19710929)
- [pirinixic acid binds to and results in increased activity of PPARA protein] which results in decreased expression of CD2BP2 mRNA (PMID 19710929)
- [pirinixic acid binds to and results in increased activity of PPARA protein] which results in decreased expression of CD68 mRNA (PMID 19710929)
- [pirinixic acid binds to and results in increased activity of PPARA protein] which results in decreased expression of CD70 mRNA (PMID 19710929)
- [pirinixic acid binds to and results in increased activity of PPARA protein] which results in decreased expression of CD74 mRNA (PMID 19710929)
- [pirinixic acid binds to and results in increased activity of PPARA protein] which results in decreased expression of CD79B mRNA (PMID 19710929)
- [pirinixic acid binds to and results in increased activity of PPARA protein] which results in increased expression of CDAN1 mRNA (PMID 19710929)
- [pirinixic acid binds to and results in increased activity of PPARA protein] which results in increased expression of CDC42BPA mRNA (PMID 19710929)
- [pirinixic acid binds to and results in increased activity of PPARA protein] which results in increased expression of CDC42EP4 mRNA (PMID 19710929)
- [pirinixic acid binds to and results in increased activity of PPARA protein] which results in increased expression of CDC6 mRNA (PMID 19710929)
- [pirinixic acid binds to and results in increased activity of PPARA protein] which results in decreased expression of CDCA7 mRNA (PMID 19710929)
- [pirinixic acid binds to and results in increased activity of PPARA protein] which results in decreased expression of CDH6 mRNA (PMID 19710929)
- [pirinixic acid binds to and results in increased activity of PPARA protein] which results in increased expression of CDK20 mRNA (PMID 19710929)
- [pirinixic acid binds to and results in increased activity of PPARA protein] which results in decreased expression of CDK6 mRNA (PMID 19710929)
- [pirinixic acid binds to and results in increased activity of PPARA protein] which results in decreased expression of CDKN1C mRNA (PMID 19710929)
- [pirinixic acid binds to and results in increased activity of PPARA protein] which results in decreased expression of CDKN2A mRNA (PMID 19710929)
- [pirinixic acid binds to and results in increased activity of PPARA protein] which results in decreased expression of CDKN2B mRNA (PMID 19710929)
- [pirinixic acid binds to and results in increased activity of PPARA protein] which results in increased expression of CDO1 mRNA (PMID 19710929)
- [pirinixic acid binds to and results in increased activity of PPARA protein] which results in decreased expression of CDSN mRNA (PMID 19710929)
- [pirinixic acid binds to and results in increased activity of PPARA protein] which results in decreased expression of CDX1 mRNA (PMID 19710929)
- [pirinixic acid binds to and results in increased activity of PPARA protein] which results in decreased expression of CEACAM21 mRNA (PMID 19710929)
- [pirinixic acid binds to and results in increased activity of PPARA protein] which results in increased expression of CEBPA mRNA (PMID 19710929)
- [pirinixic acid binds to and results in increased activity of PPARA protein] which results in increased expression of CEBPD mRNA (PMID 19710929)
- [pirinixic acid binds to and results in increased activity of PPARA protein] which results in decreased expression of CENPE mRNA (PMID 19710929)
- [pirinixic acid binds to and results in increased activity of PPARA protein] which results in decreased expression of CENPO mRNA (PMID 19710929)
- [pirinixic acid binds to and results in increased activity of PPARA protein] which results in increased expression of CENTD2 mRNA (PMID 19710929)
- [pirinixic acid binds to and results in increased activity of PPARA protein] which results in decreased expression of CEP135 mRNA (PMID 19710929)
- [pirinixic acid binds to and results in increased activity of PPARA protein] which results in decreased expression of CEP55 mRNA (PMID 19710929)
- [pirinixic acid binds to and results in increased activity of PPARA protein] which results in increased expression of CEP83 mRNA (PMID 19710929)
- [pirinixic acid binds to and results in increased activity of PPARA protein] which results in increased expression of CERK mRNA (PMID 19710929)
- [pirinixic acid binds to and results in increased activity of PPARA protein] which results in decreased expression of CERS4 mRNA (PMID 19710929)
- [pirinixic acid binds to and results in increased activity of PPARA protein] which results in decreased expression of CERS5 mRNA (PMID 19710929)
- [pirinixic acid binds to and results in increased activity of PPARA protein] which results in decreased expression of CHCHD7 mRNA (PMID 19710929)
- [pirinixic acid binds to and results in increased activity of PPARA protein] which results in decreased expression of CHIT1 mRNA (PMID 19710929)
- [pirinixic acid binds to and results in increased activity of PPARA protein] which results in increased expression of CHKA mRNA (PMID 19710929)
- [pirinixic acid binds to and results in increased activity of PPARA protein] which results in increased expression of CHL1 mRNA (PMID 19710929)
- [pirinixic acid binds to and results in increased activity of PPARA protein] which results in increased expression of CHSY1 mRNA (PMID 19710929)
- [pirinixic acid binds to and results in increased activity of PPARA protein] which results in increased expression of CILP mRNA (PMID 19710929)
- [pirinixic acid binds to and results in increased activity of PPARA protein] which results in decreased expression of CINP mRNA (PMID 19710929)
- [pirinixic acid binds to and results in increased activity of PPARA protein] which results in increased expression of CISD2 mRNA (PMID 19710929)
- [pirinixic acid binds to and results in increased activity of PPARA protein] which results in increased expression of CKAP2 mRNA (PMID 19710929)
- [pirinixic acid binds to and results in increased activity of PPARA protein] which results in increased expression of CLASRP mRNA (PMID 19710929)
- [pirinixic acid binds to and results in increased activity of PPARA protein] which results in decreased expression of CLDN14 mRNA (PMID 19710929)
- [pirinixic acid binds to and results in increased activity of PPARA protein] which results in decreased expression of CLDN16 mRNA (PMID 19710929)
- [pirinixic acid binds to and results in increased activity of PPARA protein] which results in decreased expression of CLDN2 mRNA (PMID 19710929)
- [pirinixic acid binds to and results in increased activity of PPARA protein] which results in decreased expression of CLDN3 mRNA (PMID 19710929)
- [pirinixic acid binds to and results in increased activity of PPARA protein] which results in decreased expression of CLDN7 mRNA (PMID 19710929)
- [pirinixic acid binds to and results in increased activity of PPARA protein] which results in decreased expression of CLEC10A mRNA (PMID 19710929)
- [pirinixic acid binds to and results in increased activity of PPARA protein] which results in increased expression of CLVS2 mRNA (PMID 19710929)
- [pirinixic acid binds to and results in increased activity of PPARA protein] which results in decreased expression of CMTM3 mRNA (PMID 19710929)
- [pirinixic acid binds to and results in increased activity of PPARA protein] which results in decreased expression of CMTM5 mRNA (PMID 19710929)
- [pirinixic acid binds to and results in increased activity of PPARA protein] which results in decreased expression of CMTM7 mRNA (PMID 19710929)
- [pirinixic acid binds to and results in increased activity of PPARA protein] which results in decreased expression of CMTM8 mRNA (PMID 19710929)
- [pirinixic acid binds to and results in increased activity of PPARA protein] which results in decreased expression of CNRIP1 mRNA (PMID 19710929)
- [pirinixic acid binds to and results in increased activity of PPARA protein] which results in increased expression of COG3 mRNA (PMID 19710929)
- [pirinixic acid binds to and results in increased activity of PPARA protein] which results in increased expression of COL16A1 mRNA (PMID 19710929)
- [pirinixic acid binds to and results in increased activity of PPARA protein] which results in decreased expression of COL4A5 mRNA (PMID 19710929)
- [pirinixic acid binds to and results in increased activity of PPARA protein] which results in decreased expression of COL5A2 mRNA (PMID 19710929)
- [pirinixic acid binds to and results in increased activity of PPARA protein] which results in decreased expression of COMTD1 mRNA (PMID 19710929)
- [pirinixic acid binds to and results in increased activity of PPARA protein] which results in decreased expression of COPG2 mRNA (PMID 19710929)
- [pirinixic acid binds to and results in increased activity of PPARA protein] which results in decreased expression of COPZ2 mRNA (PMID 19710929)
- [pirinixic acid binds to and results in increased activity of PPARA protein] which results in increased expression of COQ8A mRNA (PMID 19710929)
- [pirinixic acid binds to and results in increased activity of PPARA protein] which results in decreased expression of CORO1B mRNA (PMID 19710929)
- [pirinixic acid binds to and results in increased activity of PPARA protein] which results in decreased expression of CORO1C mRNA (PMID 19710929)
- [pirinixic acid binds to and results in increased activity of PPARA protein] which results in decreased expression of CORO2A mRNA (PMID 19710929)
- [pirinixic acid binds to and results in increased activity of PPARA protein] which results in increased expression of COTL1 mRNA (PMID 19710929)
- [pirinixic acid binds to and results in increased activity of PPARA protein] which results in increased expression of COX4I2 mRNA (PMID 19710929)
- [pirinixic acid binds to and results in increased activity of PPARA protein] which results in decreased expression of CPA1 mRNA (PMID 19710929)
- [pirinixic acid binds to and results in increased activity of PPARA protein] which results in decreased expression of CPB2 mRNA (PMID 19710929)
- [pirinixic acid binds to and results in increased activity of PPARA protein] which results in increased expression of CPD mRNA (PMID 19710929)
- [pirinixic acid binds to and results in increased activity of PPARA protein] which results in decreased expression of CPN1 mRNA (PMID 19710929)
- [pirinixic acid binds to and results in increased activity of PPARA protein] which results in decreased expression of CPNE4 mRNA (PMID 19710929)
- [pirinixic acid binds to and results in increased activity of PPARA protein] which results in increased expression of CPT1A mRNA (PMID 19710929)
- [pirinixic acid co-treated with PPARA protein] results in increased expression of CPT1A mRNA (PMID 28242381)
- [pirinixic acid binds to and results in increased activity of PPARA protein] which results in decreased expression of CRB1 mRNA (PMID 19710929)
- [pirinixic acid binds to and results in increased activity of PPARA protein] which results in increased expression of CREB3L3 mRNA (PMID 19710929)
- pirinixic acid affects the reaction [PPARA protein binds to CREBBP protein] (PMID 19263263)
- [pirinixic acid binds to and results in increased activity of PPARA protein] which results in increased expression of CRIP1 mRNA (PMID 19710929)
- [pirinixic acid binds to and results in increased activity of PPARA protein] which results in decreased expression of CRK mRNA (PMID 19710929)
- [pirinixic acid binds to and results in increased activity of PPARA protein] which results in decreased expression of CRYGB mRNA (PMID 19710929)
- [pirinixic acid binds to and results in increased activity of PPARA protein] which results in increased expression of CRYL1 mRNA (PMID 19710929)
- [pirinixic acid binds to and results in increased activity of PPARA protein] which results in increased expression of CRYM mRNA (PMID 19710929)
- [pirinixic acid binds to and results in increased activity of PPARA protein] which results in decreased expression of CSN3 mRNA (PMID 19710929)
- [pirinixic acid binds to and results in increased activity of PPARA protein] which results in decreased expression of CSNK1E mRNA (PMID 19710929)
- [pirinixic acid binds to and results in increased activity of PPARA protein] which results in decreased expression of CSRP1 mRNA (PMID 19710929)
- [pirinixic acid binds to and results in increased activity of PPARA protein] which results in increased expression of CSRP3 mRNA (PMID 19710929)
- [pirinixic acid binds to and results in increased activity of PPARA protein] which results in decreased expression of CTDSPL mRNA (PMID 19710929)
- [pirinixic acid binds to and results in increased activity of PPARA protein] which results in increased expression of CTHRC1 mRNA (PMID 19710929)
- [pirinixic acid binds to and results in increased activity of PPARA protein] which results in decreased expression of CTIF mRNA (PMID 19710929)
- [pirinixic acid binds to and results in increased activity of PPARA protein] which results in decreased expression of CTNNA3 mRNA (PMID 19710929)
- [pirinixic acid binds to and results in increased activity of PPARA protein] which results in increased expression of CTNS mRNA (PMID 19710929)
- [pirinixic acid binds to and results in increased activity of PPARA protein] which results in decreased expression of CTRB2 mRNA (PMID 19710929)
- [pirinixic acid binds to and results in increased activity of PPARA protein] which results in decreased expression of CTSB mRNA (PMID 19710929)
- [pirinixic acid binds to and results in increased activity of PPARA protein] which results in increased expression of CTXN1 mRNA (PMID 19710929)
- [pirinixic acid binds to and results in increased activity of PPARA protein] which results in decreased expression of CUBN mRNA (PMID 19710929)
- [pirinixic acid binds to and results in increased activity of PPARA protein] which results in increased expression of CUX2 mRNA (PMID 19710929)
- [pirinixic acid binds to and results in increased activity of PPARA protein] which results in increased expression of CYB5A mRNA (PMID 19710929)
- [pirinixic acid binds to and results in increased activity of PPARA protein] which results in decreased expression of CYB5R2 mRNA (PMID 19710929)
- [pirinixic acid binds to and results in increased activity of PPARA protein] which results in decreased expression of CYFIP2 mRNA (PMID 19710929)
- [pirinixic acid binds to and results in increased activity of PPARA protein] which results in increased expression of CYP11A1 mRNA (PMID 19710929)
- Methylcholanthrene promotes the reaction [pirinixic acid results in increased activity of CYP1A1 protein] (PMID 16137816)
- Methylcholanthrene promotes the reaction [pirinixic acid results in increased expression of CYP1A1 mRNA] (PMID 16137816)
- [pirinixic acid binds to and results in increased activity of PPARA protein] which results in increased expression of CYP1A1 mRNA (PMID 19710929)
- [pirinixic acid co-treated with Methylcholanthrene] results in increased activity of CYP1A1 protein (PMID 16137816)
- [pirinixic acid co-treated with Methylcholanthrene] results in increased expression of CYP1A1 mRNA (PMID 16137816)
- [pirinixic acid binds to and results in increased activity of PPARA protein] which results in increased expression of CYP1A2 mRNA (PMID 19710929)
- [pirinixic acid binds to and results in increased activity of PPARA protein] which results in increased expression of CYP21A2 mRNA (PMID 19710929)
- [pirinixic acid binds to and results in increased activity of PPARA protein] which results in increased expression of CYP2B6 mRNA (PMID 19710929)
- [pirinixic acid binds to and results in increased activity of PPARA protein] which results in increased expression of CYP2J2 mRNA (PMID 19710929)
- [pirinixic acid binds to and results in increased activity of PPARA protein] which results in increased expression of CYP2U1 mRNA (PMID 19710929)
- [pirinixic acid binds to and results in increased activity of PPARA protein] which results in increased expression of CYP39A1 mRNA (PMID 19710929)
- [pirinixic acid binds to and results in increased activity of PPARA protein] which results in increased expression of CYP3A4 mRNA (PMID 19710929)
- [pirinixic acid binds to and results in increased activity of PPARA protein] which results in increased expression of CYP3A43 mRNA (PMID 19710929)
- [pirinixic acid binds to and results in increased activity of PPARA protein] which results in increased expression of CYP3A5 mRNA (PMID 19710929)
- [pirinixic acid binds to and results in increased activity of PPARA protein] which results in increased expression of CYP3A7 mRNA (PMID 19710929)
- [pirinixic acid binds to and results in increased activity of PPARA protein] which results in increased expression of CYP46A1 mRNA (PMID 19710929)
- [pirinixic acid results in increased activity of PPARA protein] which results in increased expression of CYP4A6 mRNA (PMID 7684926)
- [pirinixic acid binds to and results in increased activity of PPARA protein] which results in decreased expression of CYP4F2 mRNA (PMID 19710929)
- [pirinixic acid binds to and results in increased activity of PPARA protein] which results in decreased expression of DAB2 mRNA (PMID 19710929)
- [pirinixic acid binds to and results in increased activity of PPARA protein] which results in decreased expression of DALRD3 mRNA (PMID 19710929)
- [pirinixic acid binds to and results in increased activity of PPARA protein] which results in decreased expression of DAO mRNA (PMID 19710929)
- [pirinixic acid binds to and results in increased activity of PPARA protein] which results in decreased expression of DAPK1 mRNA (PMID 19710929)
- [pirinixic acid binds to and results in increased activity of PPARA protein] which results in decreased expression of DAPK3 mRNA (PMID 19710929)
- [pirinixic acid binds to and results in increased activity of PPARA protein] which results in decreased expression of DAXX mRNA (PMID 19710929)
- Ethanol inhibits the reaction [pirinixic acid results in increased expression of DBN1 mRNA] (PMID 28385499)
- [pirinixic acid binds to and results in increased activity of PPARA protein] which results in decreased expression of DBN1 mRNA (PMID 19710929)
- [pirinixic acid binds to and results in increased activity of PPARA protein] which results in decreased expression of DCAF11 mRNA (PMID 19710929)
- [pirinixic acid binds to and results in increased activity of PPARA protein] which results in increased expression of DCBLD1 mRNA (PMID 19710929)
- [pirinixic acid binds to and results in increased activity of PPARA protein] which results in decreased expression of DCTN5 mRNA (PMID 19710929)
- [pirinixic acid binds to and results in increased activity of PPARA protein] which results in increased expression of DCUN1D3 mRNA (PMID 19710929)
- [pirinixic acid binds to and results in increased activity of PPARA protein] which results in decreased expression of DDA1 mRNA (PMID 19710929)
- [pirinixic acid binds to and results in increased activity of PPARA protein] which results in decreased expression of DDIT3 mRNA (PMID 19710929)
- [pirinixic acid binds to and results in increased activity of PPARA protein] which results in increased expression of DDO mRNA (PMID 19710929)
- [pirinixic acid binds to and results in increased activity of PPARA protein] which results in increased expression of DDX21 mRNA (PMID 19710929)
- [pirinixic acid binds to and results in increased activity of PPARA protein] which results in increased expression of DDX24 mRNA (PMID 19710929)
- [pirinixic acid binds to and results in increased activity of PPARA protein] which results in decreased expression of DDX25 mRNA (PMID 19710929)
- [pirinixic acid binds to and results in increased activity of PPARA protein] which results in decreased expression of DDX6 mRNA (PMID 19710929)
- [pirinixic acid binds to and results in increased activity of PPARA protein] which results in increased expression of DDX60 mRNA (PMID 19710929)
- [pirinixic acid binds to and results in increased activity of PPARA protein] which results in decreased expression of DENND10P1 mRNA (PMID 19710929)
- [pirinixic acid binds to and results in increased activity of PPARA protein] which results in decreased expression of DGAT2 mRNA (PMID 19710929)
- [pirinixic acid binds to and results in increased activity of PPARA protein] which results in decreased expression of DGCR8 mRNA (PMID 19710929)
- [pirinixic acid binds to and results in increased activity of PPARA protein] which results in decreased expression of DGKA mRNA (PMID 19710929)
- [pirinixic acid binds to and results in increased activity of PPARA protein] which results in increased expression of DHCR7 mRNA (PMID 19710929)
- [pirinixic acid binds to and results in increased activity of PPARA protein] which results in decreased expression of DHRS1 mRNA (PMID 19710929)
- [pirinixic acid binds to and results in increased activity of PPARA protein] which results in increased expression of DHRS11 mRNA (PMID 19710929)
- [pirinixic acid binds to and results in increased activity of PPARA protein] which results in decreased expression of DHRS13 mRNA (PMID 19710929)
- [pirinixic acid binds to and results in increased activity of PPARA protein] which results in increased expression of DHX33 mRNA (PMID 19710929)
- [pirinixic acid binds to and results in increased activity of PPARA protein] which results in increased expression of DICER1 mRNA (PMID 19710929)
- [pirinixic acid binds to and results in increased activity of PPARA protein] which results in increased expression of DIO1 mRNA (PMID 19710929)
- [pirinixic acid binds to and results in increased activity of PPARA protein] which results in decreased expression of DIP2C mRNA (PMID 19710929)
